A drug

## Properties
- Formula: C6414H9910N1718O1996S44
- Exact mass: 144345.4479
- Mol weight: 144434.57
- Type: Peptide Monoclonal antibody
- Sequence: (Heavy chain) QVQLVESGPG VVQPGRSLRI SCAVSGFSVT NYGVHWVRQP PGKGLEWLGV IWAGGITNYN SAFMSRLTIS KDNSKNTVYL QMNSLRAEDT AMYYCASRGG HYGYALDYWG QGTLVTVSSA STKGPSVFPL APSSKSTSGG TAALGCLVKD YFPEPVTVSW NSGALTSGVH TFPAVLQSSG LYSLSSVVTV PSSSLGTQTY ICNVNHKPSN TKVDKRVEPK SCDKTHTCPP CPAPELLGGP SVFLFPPKPK DTLMISRTPE VTCVVVDVSH EDPEVKFNWY VDGVEVHNAK TKPREEQYNS TYRVVSVLTV LHQDWLNGKE YKCKVSNKAL PAPIEKTISK AKGQPREPQV YTLPPSRDEL TKNQVSLTCL VKGFYPSDIA VEWESNGQPE NNYKTTPPVL DSDGSFFLYS KLTVDKSRWQ QGNVFSCSVM HEALHNHYTQ KSLSLSPGK (Light chain) EIVMTQTPAT LSVSAGERVT ITCKASQSVS NDVTWYQQKP GQAPRLLIYS ASNRYSGVPA RFSGSGYGTE FTFTISSVQS EDFAVYFCQQ DYSSFGQGTK LEIKRTVAAP SVFIFPPSDE QLKSGTASVV CLLNNFYPRE AKVQWKVDNA LQSGNSQESV TEQDSKDSTY SLSSTLTLSK ADYEKHKVYA CEVTHQGLSS PVTKSFNRGE C (Disulfide bridge: H22-H95, H146-H202, H222-L211, H228-H'228, H231-H'231, H263-H323, H369-H427, H'22-H'95, H'146-H'202, H'222-L'211, H'263-H'323, H'369-H'427, L23-L88, L131-L191, L'23-L'88, L'131-L'191)

## Efficacy
- Antineoplastic, Anti-GD2 antibody

## Diseases
- Neuroblastoma

## Targets
- GD2

This drug is Naxitamab (USAN).
KEGG drug D11416
Also called: Naxitamab-gqgk; Danyelza (TN)

## Classification
- Anatomical Therapeutic Chemical (ATC) classification > L ANTINEOPLASTIC AND IMMUNOMODULATING AGENTS > L01 ANTINEOPLASTIC AGENTS > L01F MONOCLONAL ANTIBODIES AND ANTIBODY DRUG CONJUGATES > L01FX Other monoclonal antibodies and antibody drug conjugates > L01FX21 Naxitamab
- USP drug classification > Antineoplastics > Monoclonal Antibody/Antibody-Drug Conjugate > Anti-GD2 Antibodies > Naxitamab
- New drug approvals in the USA [br08319.html] > New molecular entities and new therapeutic biological products
- New drug approvals in the USA, Europe and Japan [br08328.html] > Approval dates by FDA, EMA and PMDA

## Comment
- ATC code: L01FX21
- Product: D11416<US>

## Cross-references
- CAS: 1879925-92-4
- PubChem: 384585393
